unm_swuv33a (ZFIN:ZDB-GENE-150729-31)
Organism: Danio rerio
Type: Gene Ontology causal activity model

Annotated activities:
- ZDB-GENE-150729-31 acts causally upstream of or within digestive tract development [mutant phenotype: PMID 25824031]
- ZDB-GENE-150729-31 acts causally upstream of or within liver development [mutant phenotype: PMID 25824031]